MNXR156319: 2 5 diketo D gluconate transport via diffusion extracellular to periplasm

Reaction: 2,5-didehydro-D-gluconate (MNXM936) [side 1] = 2,5-didehydro-D-gluconate (MNXM936) [side 2]
Mass and charge balanced. Transport between compartments.
Compounds:
- 2,5-didehydro-D-gluconate (MNXM936; chebi:11449), C6H7O7, charge -1, SMILES O=C([O-])C(=O)[C@@H](O)[C@H](O)C(=O)CO

The same reaction in each source database:
- BiGG 25DKGLCNtex (2 5 diketo D gluconate transport via diffusion extracellular to periplasm): 2,5-diketo-D-gluconate [periplasm] = 2,5-diketo-D-gluconate [extracellular]
- BiGG EX_25dkglcn_e (2 5 diketo D gluconate exchange): 2,5-diketo-D-gluconate [model boundary] = 2,5-diketo-D-gluconate [extracellular]
